Complex: ITGAV-ITGB5-ICAM4 complex
Species: Homo sapiens
Database: CORUM
Synonyms: integrin complex
Functions: protein binding; cell adhesion
Purification: biochemical
Reference: PMID 11435317

Subunits (3):
- ICAM4 (intercellular adhesion molecule 4 (Landsteiner-Wiener blood group)): Intercellular adhesion molecule 4
- ITGAV (integrin subunit alpha V): Integrin alpha-V
- ITGB5 (integrin subunit beta 5): Integrin beta-5
